Type: chemical
Organism: Homo sapiens

Targets:
- [this chemical] down-regulates HDAC3 by chemical inhibition. Other
- [this chemical] down-regulates HDAC6 by chemical inhibition. Other
- [this chemical] down-regulates HDAC8 by chemical inhibition. Other

Regulator: 4-(4-chloro-2-methylphenoxy)-N-hydroxybutanamide
Identifier: CHEBI:94504